MNXR118272: reaction in the MetaNetX namespace

Reaction: phosphoinositol-alpha-mannoside (MNXM114715) + H(+) (MNXM1) + a very-long-chain (2'R)-2'-hydroxy-phytoceramide (MNXM744069) = (4R)-4-hydroxy-N-[(2R)-2-hydroxy-very-long-chain-acyl]-1-O-{[6-O-(alpha-D-mannosyl)-1D-myo-inositol-1-O-yl]hydroxyphosphoryl}sphinganine (MNXM744072) + H2O (WATER)
Mass and charge balanced.
EC numbers: 3.1.4

The same reaction in each source database:
- MetaCyc RXN-13731: (4R)-4-hydroxy-N-[(2R)-2-hydroxy-very-long-chain-acyl]-1-O-{[6-O-(alpha-D-mannosyl)-1D-myo-inositol-1-O-yl]hydroxyphosphoryl}sphinganine + H2O => a very-long-chain (2'R)-2'-hydroxy-phytoceramide + phosphoinositol-alpha-mannoside + H+
